snrpd1 (ZFIN:ZDB-GENE-020419-14)
GO-CAM causal activity model. Organism: Danio rerio.

Annotated activities:
- snrpd1 acts causally upstream of or within heart development [mutant phenotype: PMID 19652097]